Organism: Variovorax paradoxus (strain S110)

Sub-pathway: L-seryl-tRNA(Sec) from L-serine and tRNA(Sec)
Step 1 of 1: Serine--tRNA ligase, gene serS (Vapar_4028), UniProt C5CWN5, EC 6.1.1.11
  tRNA(Ser) + L-serine + ATP = L-seryl-tRNA(Ser) + AMP + diphosphate + H(+) [RHEA:12292]
  tRNA(Sec) + L-serine + ATP = L-seryl-tRNA(Sec) + AMP + diphosphate + H(+) [RHEA:42580]
  Location: Cytoplasm
  Function: Catalyzes the attachment of serine to tRNA(Ser). Is also able to aminoacylate tRNA(Sec) with serine, to form the misacylated tRNA L-seryl-tRNA(Sec), which will be further converted into selenocysteinyl-tRNA(Sec).
  Evidence for the pathway: by sequence model

Pathway: selenocysteinyl-tRNA(Sec) biosynthesis (aminoacyl-trna biosynthesis) in Variovorax paradoxus (strain S110).
